Bxe_A4089 regulon
Burkholderia xenovorans LB400, RegPrecise 3

Regulator family: GntR/Others
Regulator locus tag: Bxe_A4089, Bxe_A4101
Regulog: Bxe_A4089 - Burkholderia
Regulator type: Transcription factor
Size: 13 genes in 4 operons
Method: comparative genomics reconstruction; positions are relative to the first gene's start codon

Regulated operons:
Operon Bxe_A4090-Bxe_A4091-Bxe_A4092-Bxe_A4093-Bxe_A4094-Bxe_A4095-Bxe_A4096
  Site: AGTGTCGACACT at -47 (score 5.3)
  Bxe_A4090: Major facilitator superfamily (MFS) metabolite(sugar)/H symporter
  Bxe_A4091: Immune-responsive protein 1
  Bxe_A4092: hypothetical protein
  Bxe_A4093: protein of unknown function DUF336
  Bxe_A4094: Gluconate 2-dehydrogenase (EC 1.1.99.3), membrane-bound, gamma subunit
  Bxe_A4095: Gluconate 2-dehydrogenase (EC 1.1.99.3), membrane-bound, flavoprotein
  Bxe_A4096: Gluconate 2-dehydrogenase (EC 1.1.99.3), membrane-bound, cytochrome c
Operon Bxe_A4101-Bxe_A4102
  Sites: TTTGTCGACAAT at -230 (score 5.3); ATTGTCGACAAT at -128 (score 5.6); GTTGTCGACAAT at -67 (score 5.3)
  Bxe_A4101: Transcriptional regulator, GntR family
  Bxe_A4102: Immune-responsive protein 1
Operon Bxe_A4089
  Site: AGTGTCGACACT at -186 (score 5.3)
  Bxe_A4089: Transcriptional regulator, GntR family
Operon Bxe_A4100-Bxe_A4099-Bxe_A4098
  Sites: ATTGTCGACAAC at -227 (score 5.3); ATTGTCGACAAT at -166 (score 5.6); ATTGTCGACAAA at -64 (score 5.3)
  Bxe_A4100: Major facilitator superfamily (MFS) metabolite/H+ symporter
  Bxe_A4099: Probable glucarate transporter
  Bxe_A4098: 3-oxoacyl-[acyl-carrier protein] reductase (EC 1.1.1.100)
